Lipopolysaccharide biosynthesis in Caulobacter vibrioides (strain ATCC 19089 / CIP 103742 / CB 15) (Caulobacter crescentus)

Class: Bacterial outer membrane biogenesis

Member: 2-dehydro-3-deoxyphosphooctonate aldolase, gene kdsA (CC_1429), UniProt Q9A8C5, EC 2.5.1.55
  D-arabinose 5-phosphate + phosphoenolpyruvate + H2O = 3-deoxy-alpha-D-manno-2-octulosonate-8-phosphate + phosphate [RHEA:14053]
  Location: Cytoplasm
  Evidence for the pathway: by sequence model
